CCDC57 (Homo sapiens): relations recorded in Comparative Toxicogenomics Database
This database curates links between chemicals and genes. Its gene-to-gene pairs are inferred by rule, often only because both genes are linked to the same chemical, so the cited papers may not show a direct effect.

CCDC57 is affected by 3-methylcholanthrene [PMID 20348232]; Aflatoxin B2 alpha [PMID 30157460]; Arsenic [PMID 25304211, 26771251]; acrylamide [PMID 32763439]; aflatoxin B1 [PMID 30157460]; benzo[a]pyrene [PMID 26238291, 27901495, 30157460]; benzo[e]pyrene [PMID 30157460]; bisphenol A [PMID 31601247]; cisplatin [PMID 27392435]; diazinon [PMID 22964155]; ethyl methanesulfonate [PMID 23649840]; formaldehyde [PMID 27905399]; fulvestrant [PMID 31601247]; methapyrilene [PMID 30157460]; methyl methanesulfonate [PMID 23649840]; sunitinib [PMID 31533062]; urethane [PMID 28818685]; valproic acid [PMID 23527032].
CCDC57 is in a complex with AHR.